sol5, FAD-dependent monooxygenase and Diels-Alderase (MITE MITE0000455; uniprot D7UQ40, genpept BAJ09785.1)

Organism: Alternaria solani
Cofactors: FAD
sol5 gene encodes a oxidase/Diels-Alderase that catalyzes the final step of solanapyrone biosynthesis. Functionality of Sol5 is unclear; it functions as both oxidase and cyclase; annotated as FAD-dependent oxidase

Reaction 1: cyclization, oxidation. Oxidation and Diels–Alder cycloaddition
  C/C=C/C=C/CCCC/C=C/c1cc(OC)c(CO)c(=O)o1 => COc1cc([C@H]2[C@@H]3CCCC[C@@H]3C=C[C@@H]2C)oc(=O)c1C=O (Oxidation and Diels–Alder cycloaddition)
  reaction SMARTS: [#6]-[#6]=[#6:3]-[#6:4]=[#6:5]-[#6:6]-[#6:7]-[#6:8]-[#6:9]-[#6:10]=[#6:11]-[#6:12]1:[#8:18]:[#6:16](=[#8:17]):[#6:15](-[#6:19]-[#8]):[#6:14](-[#8:21]-[#6:22]):[#6:13]:1>>[#6]\[#6@@:3]1-[#6@@:11](/[#6:12]2:[#8:18]:[#6:16](=[#8:17]):[#6:15](-[#6:19]=[#8]):[#6:14](-[#8:21]-[#6:22]):[#6:13]:2)-[#6@:7]2-[#6@:6](-[#6]-[#6:10]-[#6:9]-[#6:8]\2)\[#6:5]=[#6:4]-1
  evidence: Knock-out studies; doi:10.1094/MPMI-08-14-0234-R

References: doi:10.1094/MPMI-08-14-0234-R